Regulator: ACVR1 (activin A receptor type 1)
Species: Homo sapiens
Database: CollecTRI2
Regulator class: candidate transcription cofactor
Content: signed links from curated resources and from text mining of abstracts (ExTRI2); counts in brackets are statements of an increase or a decrease

Activated targets (39):
- ACVRL1 (activin A receptor like type 1): ExTRI2; PMID 18948634
- AQP5 (aquaporin 5): ExTRI2 (2 up, 0 down); PMID 32473755
- BDNF (brain derived neurotrophic factor): ExTRI2; PMID 33047388
- CCN2 (cellular communication network factor 2): ExTRI2 (2 up, 0 down); PMID 34314740, 35395768
- CDH2 (cadherin 2): ExTRI2; PMID 29416020
- CDKN1A (cyclin dependent kinase inhibitor 1A): ExTRI2 (2 up, 0 down); PMID 36116371, 9884026
- CDX2 (caudal type homeobox 2): ExTRI2; PMID 34490965
- CEBPB (CCAAT enhancer binding protein beta): ExTRI2 (3 up, 0 down); PMID 24244176
- CXCL8 (C-X-C motif chemokine ligand 8): ExTRI2; PMID 25271001
- EDN1 (endothelin 1): ExTRI2 (3 up, 0 down); PMID 23142694
- FSHB (follicle stimulating hormone subunit beta): ExTRI2 (2 up, 0 down); PMID 17293449, 27029473
- FURIN (furin, paired basic amino acid cleaving enzyme): ExTRI2 (2 up, 0 down); PMID 30633987, 33047388
- FZD1 (frizzled class receptor 1): ExTRI2; PMID 30556170
- GSK3B (glycogen synthase kinase 3 beta): ExTRI2; PMID 30556170
- HAMP (hepcidin antimicrobial peptide): ExTRI2, GOA (25 up, 3 down); PMID 18326817, 25002578, 38201581, 37199280, 21841161, 24501215, 30139518, 30227271 and 12 more
- ICAM1 (intercellular adhesion molecule 1): ExTRI2; PMID 28646109
- ID3 (inhibitor of DNA binding 3): ExTRI2; PMID 22884369
- INHBA (inhibin subunit beta A): ExTRI2; PMID 29846546
- MAG (myelin associated glycoprotein): ExTRI2; PMID 33345977
- MBP (myelin basic protein): ExTRI2; PMID 33345977
- MGP (matrix Gla protein): ExTRI2; PMID 18948634
- MMP13 (matrix metallopeptidase 13): ExTRI2; PMID 33118211
- MOG (myelin oligodendrocyte glycoprotein): ExTRI2; PMID 33345977
- MSX1 (msh homeobox 1): ExTRI2, GOA (3 up, 0 down); PMID 16140292, 15226263
- MSX2 (msh homeobox 2): ExTRI2; PMID 22457812
- NFATC1 (nuclear factor of activated T cells 1): ExTRI2; PMID 31619522
- PPP2R1A (protein phosphatase 2 scaffold subunit Aalpha): ExTRI2; PMID 10259951
- SELE (selectin E): ExTRI2; PMID 28646109
- SLC12A2 (solute carrier family 12 member 2): ExTRI2 (2 up, 0 down); PMID 32473755
- SMAD1 (SMAD family member 1): ExTRI2; PMID 15897891, 23967299
- SNAI1 (snail family transcriptional repressor 1): ExTRI2, GOA (2 up, 0 down); PMID 16140292
- SPTSSB (serine palmitoyltransferase small subunit B): ExTRI2; PMID 29357852
- TBX6 (T-box transcription factor 6): ExTRI2; PMID 17117439
- TGFB1 (transforming growth factor beta 1): ExTRI2; PMID 24798338
- TLX2 (T cell leukemia homeobox 2): ExTRI2 (2 up, 0 down); PMID 11376112, 11376113
- TMEM176B (transmembrane protein 176B): ExTRI2; PMID 24085390
- VCAM1 (vascular cell adhesion molecule 1): ExTRI2; PMID 28646109
- VEGFA (vascular endothelial growth factor A): ExTRI2 (2 up, 0 down); PMID 21765215, 18948634
- WNT3A (Wnt family member 3A): ExTRI2; PMID 17117439

Repressed targets (21):
- BMP1 (bone morphogenetic protein 1): ExTRI2; PMID 36536588, 22474252
- BMP6 (bone morphogenetic protein 6): ExTRI2; PMID 37199280
- BMPR1A (bone morphogenetic protein receptor type 1A): ExTRI2; PMID 27713089
- BMPR1B (bone morphogenetic protein receptor type 1B): ExTRI2; PMID 27713089
- CTNNB1 (catenin beta 1): ExTRI2; PMID 30556170
- CYP17A1 (cytochrome P450 family 17 subfamily A member 1): ExTRI2; PMID 36356855
- DKK1 (dickkopf Wnt signaling pathway inhibitor 1): ExTRI2 (1 up, 2 down); PMID 21945937, 30556170
- FGF8 (fibroblast growth factor 8): ExTRI2; PMID 17117439
- GDNF (glial cell derived neurotrophic factor): ExTRI2; PMID 29750278
- GFAP (glial fibrillary acidic protein): ExTRI2; PMID 16583403
- GJA1 (gap junction protein alpha 1): ExTRI2 (1 up, 3 down); PMID 28219934, 31434001, 27986931
- ID1 (inhibitor of DNA binding 1): ExTRI2 (3 up, 5 down); PMID 8168201, 24705254, 23142694, 23011467, 7715087, 18952055, 23867624, 35605606
- ID2 (inhibitor of DNA binding 2): ExTRI2; PMID 24705254, 24884710
- NMRK2 (nicotinamide riboside kinase 2): ExTRI2; PMID 32599075
- PHOX2A (paired like homeobox 2A): ExTRI2; PMID 16583403
- PTX3 (pentraxin 3): ExTRI2 (0 up, 4 down); PMID 28977600, 35429060, 37930517, 25514099
- SMAD6 (SMAD family member 6): ExTRI2 (0 up, 2 down); PMID 15766759
- SOST (sclerostin): ExTRI2 (0 up, 2 down); PMID 21945937
- SPP1 (secreted phosphoprotein 1): ExTRI2; PMID 16583403
- TMEM119 (transmembrane protein 119): ExTRI2; PMID 22579779
- TWIST1 (twist family bHLH transcription factor 1): ExTRI2; PMID 19735263

Targets with no sign in the literature, given a positive sign by the database's default rules (13):
- AMH (anti-Mullerian hormone): ExTRI2; PMID 18854405
- BGLAP (bone gamma-carboxyglutamate protein): ExTRI2; PMID 30556170
- CD24 (CD24 molecule): ExTRI2; PMID 25271001
- ENG (endoglin): ExTRI2; PMID 19736306
- EPCAM (epithelial cell adhesion molecule): ExTRI2; PMID 25271001
- HAND2 (heart and neural crest derivatives expressed 2): ExTRI2; PMID 28219934
- LEF1 (lymphoid enhancer binding factor 1): ExTRI2; PMID 23595735
- MTOR (mechanistic target of rapamycin kinase): ExTRI2; PMID 10259951
- PGR (progesterone receptor): ExTRI2; PMID 24244176
- PTGS2 (prostaglandin-endoperoxide synthase 2): ExTRI2; PMID 24418675
- SMAD9 (SMAD family member 9): ExTRI2; PMID 10583507
- SP7 (Sp7 transcription factor): ExTRI2; PMID 30556170
- THY1 (Thy-1 cell surface antigen): ExTRI2; PMID 25271001
